MNXR165370: ribose ABC transporter

Reaction: H(+) [side 1] + ADP [side 1] + aldehydo-D-ribose [side 1] + phosphate [side 1] = ATP [side 1] + aldehydo-D-ribose [side 2] + H2O [side 1]
Mass and charge balanced. Transport between compartments.
EC numbers: 7.5.2.7 (ABC-type D-ribose transporter)

The same reaction in each source database:
- MetaCyc TRANS-RXN-332 (ribose ABC transporter): D-ribose [outside] + ATP [inside] + H2O [inside] => D-ribose [inside] + ADP [inside] + phosphate [inside] + H+ [inside]
